Oxaliplatin (part 5 of 10)
Rattus norvegicus, Comparative Toxicogenomics Database, MeSH D000077150

- naringin inhibits the reaction [Oxaliplatin results in decreased expression of HMOX1 mRNA] (PMID 38037725)
- [Oxaliplatin co-treated with Topotecan] results in increased expression of HMOX1 mRNA (PMID 25729387)
- [Oxaliplatin co-treated with Topotecan] results in decreased expression of HNRNPA1 mRNA (PMID 25729387)
- [Oxaliplatin co-treated with Topotecan] affects the expression of HNRNPA3 mRNA (PMID 25729387)
- [Oxaliplatin co-treated with Topotecan] results in decreased expression of HNRNPD mRNA (PMID 25729387)
- [Oxaliplatin co-treated with Topotecan] results in decreased expression of HNRNPF mRNA (PMID 25729387)
- [Oxaliplatin co-treated with Topotecan] results in decreased expression of HNRNPUL1 mRNA (PMID 25729387)
- [Oxaliplatin co-treated with Topotecan] results in increased expression of HOOK3 mRNA (PMID 25729387)
- [Oxaliplatin co-treated with Topotecan] results in increased expression of HOXA10 mRNA (PMID 25729387)
- [Oxaliplatin co-treated with Topotecan] results in increased expression of HOXA5 mRNA (PMID 25729387)
- [Oxaliplatin co-treated with Topotecan] results in increased expression of HOXC9 mRNA (PMID 25729387)
- [Oxaliplatin co-treated with Topotecan] results in decreased expression of HPN mRNA (PMID 25729387)
- [Oxaliplatin co-treated with Topotecan] results in decreased expression of HPS3 mRNA (PMID 25729387)
- [Oxaliplatin co-treated with Topotecan] results in increased expression of HPSE mRNA (PMID 25729387)
- [Oxaliplatin co-treated with Topotecan] results in decreased expression of HRH3 mRNA (PMID 25729387)
- [Oxaliplatin co-treated with Topotecan] results in decreased expression of HS2ST1 mRNA (PMID 25729387)
- [Oxaliplatin co-treated with Topotecan] results in decreased expression of HSCB mRNA (PMID 25729387)
- [Oxaliplatin co-treated with Topotecan] results in increased expression of HSD11B1 mRNA (PMID 25729387)
- [Oxaliplatin co-treated with Topotecan] results in increased expression of HSF2 mRNA (PMID 25729387)
- [Oxaliplatin co-treated with Topotecan] results in increased expression of HSPA1A mRNA (PMID 25729387)
- [Oxaliplatin co-treated with Topotecan] results in increased expression of HSPA2 mRNA (PMID 25729387)
- Lycopene inhibits the reaction [Oxaliplatin results in increased expression of HSPA5 mRNA] (PMID 32544411)
- naringin inhibits the reaction [Oxaliplatin results in increased expression of HSPA5 mRNA] (PMID 38037725)
- [Oxaliplatin co-treated with Topotecan] results in increased expression of HSPB1 mRNA (PMID 25729387)
- [Oxaliplatin co-treated with Topotecan] affects the expression of HSPH1 mRNA (PMID 25729387)
- [Oxaliplatin co-treated with Topotecan] results in increased expression of HTRA1 mRNA (PMID 25729387)
- [Oxaliplatin co-treated with Topotecan] results in decreased expression of HYCC2 mRNA (PMID 25729387)
- [Oxaliplatin co-treated with Topotecan] results in decreased expression of HYLS1 mRNA (PMID 25729387)
- [Oxaliplatin co-treated with Topotecan] results in increased expression of IBSP mRNA (PMID 25729387)
- [Oxaliplatin co-treated with Topotecan] results in decreased expression of IBTK mRNA (PMID 25729387)
- [Oxaliplatin co-treated with Topotecan] results in increased expression of ICAM1 mRNA (PMID 25729387)
- [Oxaliplatin co-treated with Topotecan] results in decreased expression of ICE2 mRNA (PMID 25729387)
- [Oxaliplatin co-treated with Topotecan] results in increased expression of ID1 mRNA (PMID 25729387)
- [Oxaliplatin co-treated with Topotecan] results in increased expression of ID2 mRNA (PMID 25729387)
- [Oxaliplatin co-treated with Topotecan] results in increased expression of ID3 mRNA (PMID 25729387)
- [Oxaliplatin co-treated with Topotecan] results in increased expression of ID4 mRNA (PMID 25729387)
- [Oxaliplatin co-treated with Topotecan] results in increased expression of IDI1 mRNA (PMID 25729387)
- [Oxaliplatin co-treated with Topotecan] results in increased expression of IER2 mRNA (PMID 25729387)
- [Oxaliplatin co-treated with Topotecan] results in increased expression of IER3 mRNA (PMID 25729387)
- [Oxaliplatin co-treated with Topotecan] results in increased expression of IER5 mRNA (PMID 25729387)
- [Oxaliplatin co-treated with Topotecan] results in increased expression of IFI27 mRNA (PMID 25729387)
- [Oxaliplatin co-treated with Topotecan] results in increased expression of IFI27L2B mRNA (PMID 25729387)
- [Oxaliplatin co-treated with Topotecan] results in increased expression of IFI44 mRNA (PMID 25729387)
- [Oxaliplatin co-treated with Topotecan] results in increased expression of IFI44L mRNA (PMID 25729387)
- [Oxaliplatin co-treated with Topotecan] results in increased expression of IFIT1 mRNA (PMID 25729387)
- [Oxaliplatin co-treated with Topotecan] results in increased expression of IFIT2 mRNA (PMID 25729387)
- [Oxaliplatin co-treated with Topotecan] results in increased expression of IFIT3 mRNA (PMID 25729387)
- [Oxaliplatin co-treated with Topotecan] results in increased expression of IFITM3 mRNA (PMID 25729387)
- [Oxaliplatin co-treated with Topotecan] results in decreased expression of IFRD2 mRNA (PMID 25729387)
- [Oxaliplatin co-treated with Topotecan] results in decreased expression of IFT27 mRNA (PMID 25729387)
- [Oxaliplatin co-treated with Topotecan] results in decreased expression of IFT46 mRNA (PMID 25729387)
- [Oxaliplatin co-treated with Topotecan] results in decreased expression of IFT74 mRNA (PMID 25729387)
- [Oxaliplatin co-treated with Topotecan] results in decreased expression of IFT80 mRNA (PMID 25729387)
- [Oxaliplatin co-treated with Topotecan] results in decreased expression of IFTAP mRNA (PMID 25729387)
- [Oxaliplatin co-treated with Topotecan] results in increased expression of IGD mRNA (PMID 25729387)
- [Oxaliplatin co-treated with Topotecan] results in increased expression of IGDCC4 mRNA (PMID 25729387)
- [Oxaliplatin co-treated with Topotecan] affects the expression of IGF1 mRNA (PMID 25729387)
- [Oxaliplatin co-treated with Topotecan] results in increased expression of IGF2 mRNA (PMID 25729387)
- [Oxaliplatin co-treated with Topotecan] results in increased expression of IGFBP3 mRNA (PMID 25729387)
- [Oxaliplatin co-treated with Topotecan] results in increased expression of IGFBP4 mRNA (PMID 25729387)
- [Oxaliplatin co-treated with Topotecan] results in decreased expression of IGFBP5 mRNA (PMID 25729387)
- [Oxaliplatin co-treated with Topotecan] results in increased expression of IGFBP7 mRNA (PMID 25729387)
- [Oxaliplatin co-treated with Topotecan] results in increased expression of IGG-2A mRNA (PMID 25729387)
- [Oxaliplatin co-treated with Topotecan] results in increased expression of IGSF3 mRNA (PMID 25729387)
- [Oxaliplatin co-treated with Topotecan] results in increased expression of IGTP mRNA (PMID 25729387)
- [Oxaliplatin co-treated with Topotecan] results in increased expression of IKBIP mRNA (PMID 25729387)
- [Oxaliplatin co-treated with Topotecan] results in decreased expression of IKZF5 mRNA (PMID 25729387)
- [Oxaliplatin co-treated with Topotecan] results in increased expression of IL13RA1 mRNA (PMID 25729387)
- [Oxaliplatin co-treated with Topotecan] results in increased expression of IL13RA2 mRNA (PMID 25729387)
- [Oxaliplatin co-treated with Topotecan] results in increased expression of IL18 mRNA (PMID 25729387)
- [Oxaliplatin co-treated with Topotecan] results in increased expression of IL18BP mRNA (PMID 25729387)
- [Oxaliplatin co-treated with Topotecan] results in increased expression of IL1A mRNA (PMID 25729387)
- Emodin inhibits the reaction [Oxaliplatin results in increased expression of IL1B protein] (PMID 36184831)
- naringin inhibits the reaction [Oxaliplatin results in increased expression of IL1B mRNA] (PMID 38037725)
- [Oxaliplatin co-treated with Topotecan] results in increased expression of IL1B mRNA (PMID 25729387)
- [Oxaliplatin co-treated with Topotecan] results in increased expression of IL1R2 mRNA (PMID 25729387)
- [Oxaliplatin co-treated with Topotecan] results in increased expression of IL1RAP mRNA (PMID 25729387)
- [Oxaliplatin co-treated with Topotecan] results in increased expression of IL1RL1 mRNA (PMID 25729387)
- [Oxaliplatin co-treated with Topotecan] results in increased expression of IL1RN mRNA (PMID 25729387)
- [Oxaliplatin co-treated with Topotecan] results in increased expression of IL2RB mRNA (PMID 25729387)
- [Oxaliplatin co-treated with Topotecan] results in increased expression of IL2RG mRNA (PMID 25729387)
- [Oxaliplatin co-treated with Topotecan] results in increased expression of IL33 mRNA (PMID 25729387)
- [Oxaliplatin co-treated with Topotecan] results in increased expression of IL36B mRNA (PMID 25729387)
- [Oxaliplatin co-treated with Topotecan] results in increased expression of IL4RA mRNA (PMID 25729387)
- Aspirin inhibits the reaction [Oxaliplatin results in increased expression of IL6 mRNA] (PMID 35574720)
- Aspirin inhibits the reaction [Oxaliplatin results in increased expression of IL6 protein] (PMID 35574720)
- kaempferol inhibits the reaction [Oxaliplatin results in increased expression of IL6 mRNA] (PMID 35574720)
- kaempferol inhibits the reaction [Oxaliplatin results in increased expression of IL6 protein] (PMID 35574720)
- [Oxaliplatin co-treated with Topotecan] results in increased expression of IL6 mRNA (PMID 25729387)
- [Oxaliplatin co-treated with Topotecan] results in decreased expression of IL6R mRNA (PMID 25729387)
- [Oxaliplatin co-treated with Topotecan] results in increased expression of IL6ST mRNA (PMID 25729387)
- [Oxaliplatin co-treated with Topotecan] results in increased expression of IL7 mRNA (PMID 25729387)
- [Oxaliplatin co-treated with Topotecan] affects the expression of IL7R mRNA (PMID 25729387)
- [Oxaliplatin co-treated with Topotecan] results in decreased expression of IMPDH2 mRNA (PMID 25729387)
- [Oxaliplatin co-treated with Topotecan] results in decreased expression of INCENP mRNA (PMID 25729387)
- [Oxaliplatin co-treated with Topotecan] results in increased expression of INF2 mRNA (PMID 25729387)
- [Oxaliplatin co-treated with Topotecan] results in decreased expression of ING2 mRNA (PMID 25729387)
- [Oxaliplatin co-treated with Topotecan] results in increased expression of INHBB mRNA (PMID 25729387)
- [Oxaliplatin co-treated with Topotecan] results in decreased expression of INHCA mRNA (PMID 25729387)
- [Oxaliplatin co-treated with Topotecan] results in decreased expression of INPP5D mRNA (PMID 25729387)
- [Oxaliplatin co-treated with Topotecan] results in increased expression of INSIG1 mRNA (PMID 25729387)
- [Oxaliplatin co-treated with Topotecan] results in decreased expression of INTS7 mRNA (PMID 25729387)
- [Oxaliplatin co-treated with Topotecan] results in decreased expression of IPO5 mRNA (PMID 25729387)
- [Oxaliplatin co-treated with Topotecan] results in decreased expression of IPP mRNA (PMID 25729387)
- [Oxaliplatin co-treated with Topotecan] results in decreased expression of IQGAP3 mRNA (PMID 25729387)
- [Oxaliplatin co-treated with Topotecan] results in increased expression of IRAG1 mRNA (PMID 25729387)
- [Oxaliplatin co-treated with Topotecan] results in increased expression of IRF1 mRNA (PMID 25729387)
- [Oxaliplatin co-treated with Topotecan] results in decreased expression of IRF2 mRNA (PMID 25729387)
- [Oxaliplatin co-treated with Topotecan] results in increased expression of IRF7 mRNA (PMID 25729387)
- [Topotecan co-treated with Oxaliplatin] results in increased expression of IRF7 mRNA (PMID 25729387)
- [Oxaliplatin co-treated with Topotecan] results in decreased expression of IRF8 mRNA (PMID 25729387)
- [Oxaliplatin co-treated with Topotecan] results in increased expression of IRGM mRNA (PMID 25729387)
- [Oxaliplatin co-treated with Topotecan] results in increased expression of IRX3 mRNA (PMID 25729387)
- [Topotecan co-treated with Oxaliplatin] results in increased expression of IRX3 mRNA (PMID 25729387)
- [Oxaliplatin co-treated with Topotecan] results in decreased expression of ISCA1 mRNA (PMID 25729387)
- [Oxaliplatin co-treated with Topotecan] results in increased expression of ISG15 mRNA (PMID 25729387)
- [Oxaliplatin co-treated with Topotecan] results in decreased expression of ISY1 mRNA (PMID 25729387)
- [Oxaliplatin co-treated with Topotecan] results in increased expression of ITGA1 mRNA (PMID 25729387)
- [Oxaliplatin co-treated with Topotecan] results in increased expression of ITGA9 mRNA (PMID 25729387)
- [Oxaliplatin co-treated with Topotecan] results in increased expression of ITGAL mRNA (PMID 25729387)
- [Oxaliplatin co-treated with Topotecan] results in increased expression of ITGAV mRNA (PMID 25729387)
- [Oxaliplatin co-treated with Topotecan] results in decreased expression of ITPR1 mRNA (PMID 25729387)
- [Oxaliplatin co-treated with Topotecan] results in decreased expression of ITSN1 mRNA (PMID 25729387)
- [Oxaliplatin co-treated with Topotecan] results in increased expression of JAG1 mRNA (PMID 25729387)
- [Oxaliplatin co-treated with Topotecan] results in increased expression of JAM3 mRNA (PMID 25729387)
- [Oxaliplatin co-treated with Topotecan] results in decreased expression of JARID2 mRNA (PMID 25729387)
- [Oxaliplatin co-treated with Topotecan] results in increased expression of JDP2 mRNA (PMID 25729387)
- [Oxaliplatin co-treated with Topotecan] results in decreased expression of JMJD1C mRNA (PMID 25729387)
- [Oxaliplatin co-treated with Topotecan] results in decreased expression of JOSD2 mRNA (PMID 25729387)
- [Oxaliplatin co-treated with Topotecan] results in increased expression of JUN mRNA (PMID 25729387)
- [Oxaliplatin co-treated with Topotecan] results in increased expression of JUNB mRNA (PMID 25729387)
- [Oxaliplatin co-treated with Topotecan] results in increased expression of JUND mRNA (PMID 25729387)
- [Oxaliplatin co-treated with Topotecan] results in increased expression of KANK4 mRNA (PMID 25729387)
- [Oxaliplatin co-treated with Topotecan] results in decreased expression of KANSL1 mRNA (PMID 25729387)
- [Oxaliplatin co-treated with Topotecan] results in decreased expression of KAT6A mRNA (PMID 25729387)
- [Oxaliplatin co-treated with Topotecan] results in increased expression of KAZALD1 mRNA (PMID 25729387)
- [Oxaliplatin co-treated with Topotecan] results in increased expression of KCNAB1 mRNA (PMID 25729387)
- [Oxaliplatin co-treated with Topotecan] results in increased expression of KCND3 mRNA (PMID 25729387)
- [Oxaliplatin co-treated with Topotecan] results in increased expression of KCNJ8 mRNA (PMID 25729387)
- [Oxaliplatin co-treated with Topotecan] results in decreased expression of KCNN4 mRNA (PMID 25729387)
- [Oxaliplatin co-treated with Topotecan] results in increased expression of KCNS3 mRNA (PMID 25729387)
- [Oxaliplatin co-treated with Topotecan] results in increased expression of KCTD15 mRNA (PMID 25729387)
- [Oxaliplatin co-treated with Topotecan] results in increased expression of KDELR3 mRNA (PMID 25729387)
- [Oxaliplatin co-treated with Topotecan] results in decreased expression of KDM5B mRNA (PMID 25729387)
- [Oxaliplatin co-treated with Topotecan] results in decreased expression of KDM6A mRNA (PMID 25729387)
- [Oxaliplatin co-treated with Topotecan] results in increased expression of KDM6B mRNA (PMID 25729387)
- [Oxaliplatin co-treated with Topotecan] affects the expression of KDR mRNA (PMID 25729387)
- [Oxaliplatin co-treated with Topotecan] results in decreased expression of KEL mRNA (PMID 25729387)
- [Oxaliplatin co-treated with Topotecan] results in decreased expression of KGD4 mRNA (PMID 25729387)
- [Oxaliplatin co-treated with Topotecan] results in decreased expression of KHDRBS3 mRNA (PMID 25729387)
- [Oxaliplatin co-treated with Topotecan] results in decreased expression of KIF11 mRNA (PMID 25729387)
- [Oxaliplatin co-treated with Topotecan] results in decreased expression of KIF13A mRNA (PMID 25729387)
- [Oxaliplatin co-treated with Topotecan] results in decreased expression of KIF15 mRNA (PMID 25729387)
- [Oxaliplatin co-treated with Topotecan] results in decreased expression of KIF18A mRNA (PMID 25729387)
- [Oxaliplatin co-treated with Topotecan] results in decreased expression of KIF20A mRNA (PMID 25729387)
- [Oxaliplatin co-treated with Topotecan] results in decreased expression of KIF20B mRNA (PMID 25729387)
- [Oxaliplatin co-treated with Topotecan] results in decreased expression of KIF22 mRNA (PMID 25729387)
- [Oxaliplatin co-treated with Topotecan] results in decreased expression of KIF23 mRNA (PMID 25729387)
- [Oxaliplatin co-treated with Topotecan] results in decreased expression of KIF2C mRNA (PMID 25729387)
- [Oxaliplatin co-treated with Topotecan] results in decreased expression of KIF4 mRNA (PMID 25729387)
- [Oxaliplatin co-treated with Topotecan] results in decreased expression of KIF4A mRNA (PMID 25729387)
- [Oxaliplatin co-treated with Topotecan] results in decreased expression of KIF7 mRNA (PMID 25729387)
- [Oxaliplatin co-treated with Topotecan] results in decreased expression of KIFC1 mRNA (PMID 25729387)
- [Oxaliplatin co-treated with Topotecan] affects the expression of KITLG mRNA (PMID 25729387)
- [Oxaliplatin co-treated with Topotecan] results in decreased expression of KLF1 mRNA (PMID 25729387)
- [Oxaliplatin co-treated with Topotecan] results in increased expression of KLF15 mRNA (PMID 25729387)
- [Oxaliplatin co-treated with Topotecan] results in increased expression of KLF2 mRNA (PMID 25729387)
- [Oxaliplatin co-treated with Topotecan] affects the expression of KLF3 mRNA (PMID 25729387)
- [Oxaliplatin co-treated with Topotecan] results in increased expression of KLF6 mRNA (PMID 25729387)
- [Oxaliplatin co-treated with Topotecan] results in increased expression of KLF9 mRNA (PMID 25729387)
- [Oxaliplatin co-treated with Topotecan] results in decreased expression of KLHDC2 mRNA (PMID 25729387)
- [Oxaliplatin co-treated with Topotecan] results in decreased expression of KLHL12 mRNA (PMID 25729387)
- [Oxaliplatin co-treated with Topotecan] results in increased expression of KLHL13 mRNA (PMID 25729387)
- [Oxaliplatin co-treated with Topotecan] results in decreased expression of KLHL2 mRNA (PMID 25729387)
- [Oxaliplatin co-treated with Topotecan] results in decreased expression of KLHL24 mRNA (PMID 25729387)
- [Oxaliplatin co-treated with Topotecan] results in decreased expression of KLHL42 mRNA (PMID 25729387)
- [Oxaliplatin co-treated with Topotecan] results in decreased expression of KLHL5 mRNA (PMID 25729387)
- [Oxaliplatin co-treated with Topotecan] results in decreased expression of KLHL6 mRNA (PMID 25729387)
- [Oxaliplatin co-treated with Topotecan] results in increased expression of KLRA22 mRNA (PMID 25729387)
- [Oxaliplatin co-treated with Topotecan] results in increased expression of KLRB1A mRNA (PMID 25729387)
- [Oxaliplatin co-treated with Topotecan] results in increased expression of KLRD1 mRNA (PMID 25729387)
- [Oxaliplatin co-treated with Topotecan] affects the expression of KMT2E mRNA (PMID 25729387)
- [Oxaliplatin co-treated with Topotecan] results in increased expression of KMT2E mRNA (PMID 25729387)
- [Oxaliplatin co-treated with Topotecan] results in decreased expression of KNL1 mRNA (PMID 25729387)
- [Oxaliplatin co-treated with Topotecan] results in decreased expression of KNSTRN mRNA (PMID 25729387)
- [Oxaliplatin co-treated with Topotecan] results in decreased expression of KNTC1 mRNA (PMID 25729387)
- [Oxaliplatin co-treated with Topotecan] results in decreased expression of KPNA2 mRNA (PMID 25729387)
- [Oxaliplatin co-treated with Topotecan] results in decreased expression of KPNA3 mRNA (PMID 25729387)
- [Oxaliplatin co-treated with Topotecan] results in decreased expression of L3MBTL3 mRNA (PMID 25729387)
- [Oxaliplatin co-treated with Topotecan] results in decreased expression of LACTB2 mRNA (PMID 25729387)
- [Oxaliplatin co-treated with Topotecan] results in increased expression of LAMB1 mRNA (PMID 25729387)
- [Oxaliplatin co-treated with Topotecan] results in increased expression of LAMB2 mRNA (PMID 25729387)
- [Oxaliplatin co-treated with Topotecan] results in increased expression of LAMC1 mRNA (PMID 25729387)
- [Oxaliplatin co-treated with Topotecan] results in decreased expression of LANCL2 mRNA (PMID 25729387)
- [Oxaliplatin co-treated with Topotecan] results in increased expression of LAPTM4A mRNA (PMID 25729387)
- [Oxaliplatin co-treated with Topotecan] results in increased expression of LAPTM4B mRNA (PMID 25729387)
- [Oxaliplatin co-treated with Topotecan] results in decreased expression of LARP1B mRNA (PMID 25729387)
- [Oxaliplatin co-treated with Topotecan] results in decreased expression of LARP4B mRNA (PMID 25729387)
- [Oxaliplatin co-treated with Topotecan] results in increased expression of LAT mRNA (PMID 25729387)
- [Oxaliplatin co-treated with Topotecan] results in increased expression of LATS2 mRNA (PMID 25729387)
- [Oxaliplatin co-treated with Topotecan] results in decreased expression of LBR mRNA (PMID 25729387)
- [Oxaliplatin co-treated with Topotecan] results in increased expression of LCK mRNA (PMID 25729387)
- [Oxaliplatin co-treated with Topotecan] results in increased expression of LDB2 mRNA (PMID 25729387)
- [Oxaliplatin co-treated with Topotecan] results in decreased expression of LEF1 mRNA (PMID 25729387)
- [Oxaliplatin co-treated with Topotecan] results in decreased expression of LEO1 mRNA (PMID 25729387)
- [Oxaliplatin co-treated with Topotecan] results in increased expression of LGALS1 mRNA (PMID 25729387)
- [Oxaliplatin co-treated with Topotecan] results in increased expression of LGALS2 mRNA (PMID 25729387)
- [Oxaliplatin co-treated with Topotecan] results in increased expression of LGALSL mRNA (PMID 25729387)
- [Oxaliplatin co-treated with Topotecan] results in increased expression of LGMN mRNA (PMID 25729387)
- [Oxaliplatin co-treated with Topotecan] results in increased expression of LHFPL6 mRNA (PMID 25729387)
- [Oxaliplatin co-treated with Topotecan] results in decreased expression of LIG1 mRNA (PMID 25729387)
- [Oxaliplatin co-treated with Topotecan] results in increased expression of LILRA5 mRNA (PMID 25729387)
- [Oxaliplatin co-treated with Topotecan] results in increased expression of LILRB3 mRNA (PMID 25729387)
- [Oxaliplatin co-treated with Topotecan] results in increased expression of LILRB4 mRNA (PMID 25729387)
- [Oxaliplatin co-treated with Topotecan] results in increased expression of LIMA1 mRNA (PMID 25729387)
- [Oxaliplatin co-treated with Topotecan] affects the expression of LIMCH1 mRNA (PMID 25729387)
- [Oxaliplatin co-treated with Topotecan] results in decreased expression of LIN54 mRNA (PMID 25729387)
- [Oxaliplatin co-treated with Topotecan] results in increased expression of LITAF mRNA (PMID 25729387)
- [Oxaliplatin co-treated with Topotecan] results in increased expression of LIX1L mRNA (PMID 25729387)
- [Oxaliplatin co-treated with Topotecan] results in decreased expression of LMBRD1 mRNA (PMID 25729387)
- [Oxaliplatin co-treated with Topotecan] results in decreased expression of LMNB1 mRNA (PMID 25729387)
- [Oxaliplatin co-treated with Topotecan] results in decreased expression of LMO4 mRNA (PMID 25729387)
- [Oxaliplatin co-treated with Topotecan] results in increased expression of LMO7 mRNA (PMID 25729387)
- [Oxaliplatin co-treated with Topotecan] results in decreased expression of LMTK2 mRNA (PMID 25729387)
- [Oxaliplatin co-treated with Topotecan] results in decreased expression of LONP1 mRNA (PMID 25729387)
- [Oxaliplatin co-treated with Topotecan] results in increased expression of LOX mRNA (PMID 25729387)
- [Oxaliplatin co-treated with Topotecan] results in increased expression of LOXL1 mRNA (PMID 25729387)
- [Oxaliplatin co-treated with Topotecan] results in increased expression of LOXL3 mRNA (PMID 25729387)
- [Oxaliplatin co-treated with Topotecan] results in increased expression of LPAR1 mRNA (PMID 25729387)
- [Oxaliplatin co-treated with Topotecan] results in increased expression of LPAR6 mRNA (PMID 25729387)
- [Oxaliplatin co-treated with Topotecan] results in decreased expression of LPCAT1 mRNA (PMID 25729387)
- [Oxaliplatin co-treated with Topotecan] results in increased expression of LPL mRNA (PMID 25729387)
- [Oxaliplatin co-treated with Topotecan] results in increased expression of LPXN mRNA (PMID 25729387)
- [Oxaliplatin co-treated with Topotecan] results in decreased expression of LRCH1 mRNA (PMID 25729387)
- [Oxaliplatin co-treated with Topotecan] results in increased expression of LRG1 mRNA (PMID 25729387)
- [Oxaliplatin co-treated with Topotecan] results in increased expression of LRIG3 mRNA (PMID 25729387)
- [Oxaliplatin co-treated with Topotecan] results in decreased expression of LRP4 mRNA (PMID 25729387)
- [Oxaliplatin co-treated with Topotecan] results in decreased expression of LRPPRC mRNA (PMID 25729387)
- [Oxaliplatin co-treated with Topotecan] results in decreased expression of LRRC28 mRNA (PMID 25729387)
- [Oxaliplatin co-treated with Topotecan] results in decreased expression of LRRC8D mRNA (PMID 25729387)
- [Oxaliplatin co-treated with Topotecan] results in increased expression of LRRFIP1 mRNA (PMID 25729387)
- [Oxaliplatin co-treated with Topotecan] results in decreased expression of LSM2 mRNA (PMID 25729387)
- [Oxaliplatin co-treated with Topotecan] results in decreased expression of LSM5 mRNA (PMID 25729387)
- [Oxaliplatin co-treated with Topotecan] results in decreased expression of LSM8 mRNA (PMID 25729387)
- [Oxaliplatin co-treated with Topotecan] results in increased expression of LTB mRNA (PMID 25729387)
- [Oxaliplatin co-treated with Topotecan] results in decreased expression of LTBP1 mRNA (PMID 25729387)
- [Oxaliplatin co-treated with Topotecan] results in increased expression of LTK mRNA (PMID 25729387)
- [Oxaliplatin co-treated with Topotecan] results in increased expression of LUM mRNA (PMID 25729387)
- [Oxaliplatin co-treated with Topotecan] results in increased expression of LXN mRNA (PMID 25729387)
- [Oxaliplatin co-treated with Topotecan] results in decreased expression of LY6AL mRNA (PMID 25729387)
- [Oxaliplatin co-treated with Topotecan] results in increased expression of LY6E mRNA (PMID 25729387)
- [Oxaliplatin co-treated with Topotecan] results in increased expression of LY6G6C mRNA (PMID 25729387)
- [Oxaliplatin co-treated with Topotecan] results in decreased expression of LYN mRNA (PMID 25729387)
- [Oxaliplatin co-treated with Topotecan] results in decreased expression of LYRM4 mRNA (PMID 25729387)
- [Oxaliplatin co-treated with Topotecan] results in decreased expression of LYRM9 mRNA (PMID 25729387)
- [Oxaliplatin co-treated with Topotecan] results in decreased expression of LYST mRNA (PMID 25729387)
- [Oxaliplatin co-treated with Topotecan] results in increased expression of LYVE1 mRNA (PMID 25729387)
- [Oxaliplatin co-treated with Topotecan] results in decreased expression of MACF1 mRNA (PMID 25729387)
- [Oxaliplatin co-treated with Topotecan] results in decreased expression of MAD1L1 mRNA (PMID 25729387)
- [Oxaliplatin co-treated with Topotecan] results in decreased expression of MAD2L1 mRNA (PMID 25729387)
- [Oxaliplatin co-treated with Topotecan] results in increased expression of MAFB mRNA (PMID 25729387)
- [Oxaliplatin co-treated with Topotecan] results in increased expression of MAFF mRNA (PMID 25729387)
- [Oxaliplatin co-treated with Topotecan] results in increased expression of MAGED1 mRNA (PMID 25729387)
- [Oxaliplatin co-treated with Topotecan] results in increased expression of MAGED2 mRNA (PMID 25729387)
- [Oxaliplatin co-treated with Topotecan] results in decreased expression of MAGI3 mRNA (PMID 25729387)
- [Oxaliplatin co-treated with Topotecan] results in decreased expression of MAGOH mRNA (PMID 25729387)
- [Oxaliplatin co-treated with Topotecan] results in increased expression of MAL mRNA (PMID 25729387)
- [Oxaliplatin co-treated with Topotecan] results in decreased expression of MAN1A1 mRNA (PMID 25729387)
- [Oxaliplatin co-treated with Topotecan] results in decreased expression of MAN2B1 mRNA (PMID 25729387)
- [Oxaliplatin co-treated with Topotecan] results in increased expression of MANSC1 mRNA (PMID 25729387)
- [Oxaliplatin co-treated with Topotecan] results in decreased expression of MAOB mRNA (PMID 25729387)
- [Oxaliplatin co-treated with Topotecan] results in decreased expression of MAP2K5 mRNA (PMID 25729387)
- [Oxaliplatin co-treated with Topotecan] results in decreased expression of MAP3K1 mRNA (PMID 25729387)
- [Oxaliplatin co-treated with Topotecan] results in decreased expression of MAP3K3 mRNA (PMID 25729387)
- [Oxaliplatin co-treated with Topotecan] results in increased expression of MAP3K8 mRNA (PMID 25729387)
- [Oxaliplatin co-treated with Topotecan] results in increased expression of MAP4 mRNA (PMID 25729387)
- [Oxaliplatin co-treated with Topotecan] results in decreased expression of MAP4K3 mRNA (PMID 25729387)
- [Oxaliplatin co-treated with Topotecan] results in increased expression of MAP4K4 mRNA (PMID 25729387)
